Glft2_N domain-containing protein (MT3915, UniProt Q7D4U4)

Organism: not recorded

Reactions catalysed:
UDP-D-Galacto-1,4-furanose + GL-4 <=> Uridine 5'-diphosphate + GL-5